New insights on the role of CD8+CD57+ T-cells in cancer
New insights on the role of CD8+CD57+ T-cells in cancer. Richard C. Wu, et al. Oncoimmunology. 2012 Sep 1;1(6):954-956. PMC3489757, F1

Figure 1. Differentiation pathway of the tumor-infiltrating CD8+ T cells in metastatic cancer. In situations where CD8+ T cells encounter persistent, chronic antigenic stimulation such as metastatic cancer or uncontrolled chronic viral infections, CD8+ effector-memory T (TEM) cells fail to coordinate downregulation of CD27 with upregulation of an end-stage CTL marker, CD57 and acquire a more cytolytic phenotype. Thus TEM fail to transition from a granzyme B (GB+) perforinlo (Perflo) cells into Perfhi, highly cytotoxic end-stage CTL. This resulted in accumulation of CD8+ T cells at a transitional stage where markers for early TEM (CD27, CD28) are co-expressed with CD57, even though the cells remain Perflo. We also found that TGF-β1, an immunosuppressive cytokine frequently found in the microenvironment of metastatic cancer, could also contribute to the arrested differentiation and accumulation of CD27+CD57- precursor T cells and CD27+CD57+ T cells. We found that PD-1 was expressed more in the CD27+CD57+ T cells, which implied that they may exhibit a higher level of effector activity. When these tumor-infiltrating lymphocytes (TIL) are expanded with IL-2, a minor fraction (~30%) of CD27+CD57- subset differentiated into CD27+CD57+ T cells. After TCR stimulation ex vivo, the CD27+CD28+CD57- subset directly differentiated to become CD27-CD57- T cells. On the other hand, CD27+CD57+ differentiated to become CD27-CD57+, and, in some patients, CD27-CD57-. These phenotypic changes were accompanied by increased perforin expression and acquisition of potent cytotoxicity against tumor cells. We think that CD57 is not a marker for T-cell senescence, but rather marks highly differentiated T cells that are in the process of transitioning into a truly end-stage, effector CTL. Currently it is not known which set of markers define truly senescent, end-stage, highly cytolytic CTL. We also propose that ultimately, both the CD8+CD57+ and CD8+CD57- subsets may ultimately differentiate into a subset of CD8+CD27-CD28-CD57- cells that may be more NK-like, expressing higher levels of CD122, KLRG1, NKG2D and other NK receptors.

Candidate Homo sapiens genes, from OCR of the figure and alias matching: IL2, TGFB1, KLRG1
